One subsystem of iKS1317 (BioModels BIOMD0000001087), a genome-scale metabolic model of an unnamed organism: 1 reaction and 6 genes.
The model assigns no subsystems; reactions are grouped by the KEGG pathway of their KEGG reaction, so a group may be only a fragment of its pathway.

reaction | equation | compartment | EC | gene rule | PMID
acetyl-CoA carboxylase | Acetyl-CoA + ATP + Bicarbonate => ADP + H+ + Malonyl-CoA + Phosphate | cytoplasm | 6.4.1.2 | (SCC24.16 [SCO2445] or (SC1C2.16 [SCO5535] and SC1C2.17 [SCO5536])) and (SCO2777 or SCO4921 or SCO6271) | -

Subsystem: Aflatoxin biosynthesis